Possible Homo sapiens genes, matched automatically to the figure's text: HMGB1, TLR2, TLR4, MYD88, CDC42, RAC1, TRAF6

Caption: Schematic representation of HMGB1 signaling events mediated by RAGE and TLR2/4 and therapeutic strategies for cerebral ischemia. The HMGB1 is passively released into the extracellular space, thereby allowing its interaction with RAGE and TLR2/4, as well as other unknown receptors. The TLR2/4 can then signal via MyD88, IL-1R-associated kinase 1 (IRAK), and TNF-receptor-associated factor 6 (TRAF6) to NF-κB. The RAGE can activate the Rac1 and CDC42, as well as Ras and p38. The common signaling pathway involves activation of NF-κB to induce gene expression, including that of HMGB1. The HMGB1 may be a therapeutic target for the treatment of cerebral ischemia. Therapeutic strategies include anti-HMGB1 antibodies, HMGB1 A box protein, and soluble RAGE and anti-RAGE antibodies. Open ovals indicate ‘actively secreted' acetylated HMGB1 and filled ovals indicate ‘passively released' HMGB1.
Paper: High-mobility group protein box-1 and its relevance to cerebral ischemia. Qing-wu Yang, et al. J Cereb Blood Flow Metab. 2010 Feb;30(2):243-254. PMC2949127, Figure 3
Pathway figure: HMGB1 signaling events mediated by RAGE and TLR2/4 and therapeutic strategies for cerebral ischemia
